Possible Homo sapiens genes, matched automatically to the figure's text: TAB2, BTRC, TRAF6, IRAK1, AK4, TIRAP

Caption: Demonstration of the putative mechanism of action of lithium in the NF-κB signalling pathway. The LPS free signalling involves the inhibition of the IRAK proteins in the cytoplasm by Tollip protein; this molecule is known to arrest immune cells in quiescent state in the absence of infection or stimulant. Thus, the inhibition of the IRAK proteins leads to the integrity of IκB; then the entire signalling pathway is inhibited. In the LPS treatment, the adapter molecule (Myd88) is recruited to the receptor; this then recruits the IRAK proteins in association with Tollip protein. Therefore, the IRAK protein phosphorylates TRAF protein which recruits the TAB2 and TAK 1 which phosphorylates activated IKK. The IKK then phosphorylates IκB; this molecule is then tagged for degradation by a ubiquitin. This sequence sequesters the NF-κB in the nucleus leading to the expression of inflammatory genes. The combinatory treatment that includes lithium chloride and LPS is thought to disturb the signalling pathway since lithium showed expression of some inhibitory proteins such as p50, IκB-α, NF-κB, and Tollip (shown by arrows). These inhibitory molecules are the control points of the NF-κB signalling pathway. Overexpression of Tollip protein is thought to disturb the pathway by arresting the IRAK protein and then IκB-α removes the NF-κB from its responsive element by its DNA dissociation ability. Moreover, the p50 homodimer competes for the responsive element with the NF-κB p50-p65 heterodimer.
Paper: The Effect of Lithium on Inflammation-Associated Genes in Lipopolysaccharide-Activated Raw 264.7 Macrophages. Raymond T. Makola, et al. Int J Inflam. 2020;2020:8340195. PMC7397420, F12
Pathway figure: Demonstration of the putative mechanism of action of lithium in the NFKB signalling pathway
